# Diap1 (Death-associated inhibitor of apoptosis 1)

Organism: Drosophila melanogaster
Source: UbiBrowser, known E3 ligase substrates

E3 family: RING

Substrates (3):
- Diap1 (Death-associated inhibitor of apoptosis 1): PMID 22199232
- Dronc (Death regulator Nedd2-like caspase): PMID 22199232
- rpr (reaper): PMID 22199232
